Target: RESF1
Organism: Homo sapiens
Identifier: Q9HCM1
Protein name: Retroelement silencing factor 1

Regulation collected from pathway and interaction resources:
FOXP3 (Forkhead box protein P3) regulates transcription of RESF1 [HTRIdb; PMID 20554955]
Binding partners, no direction known: TBC1D4 [HPRD, SPIKE; PMID 12421765, 17145710]

Intercellular roles and location: intracellular